RPL30: pathway-derived functional interactions
Reactome functional interaction network. Organism: Homo sapiens.

- RPL30 acts on [catalysis, same complex, shared input] EEF1A1.
- RPL30 acts on [catalysis] EIF2S1, EIF2S2, EIF2S3.
- RPL30 acts on and is acted on by [catalysis, same complex, shared input] FAU, RPL10, RPL10A, RPL11, RPL12, RPL13, RPL13A, RPL14, RPL15, RPL17, RPL18, RPL18A, RPL19, RPL21, RPL22, RPL23, RPL23A, RPL24, RPL26, RPL27, RPL27A, RPL28, RPL29, RPL3, RPL31, RPL32, RPL34, RPL35, RPL35A, RPL36, RPL36A, RPL37, RPL37A, RPL38, RPL39, RPL4, RPL41, RPL5, RPL6, RPL7, RPL7A, RPL8, RPL9, RPLP0, RPLP1, RPLP2, RPS10, RPS11, RPS12, RPS13, RPS14, RPS15, RPS15A, RPS16, RPS17, RPS18, RPS19, RPS2, RPS20, RPS21, RPS23, RPS24, RPS25, RPS26, RPS27, RPS27A, RPS28, RPS29, RPS3, RPS3A, RPS4X, RPS4Y1, RPS5, RPS6, RPS7, RPS8, RPS9, RPSA, UBA52.
- RPL30 is acted on by [activation] DNAJC3, GRSF1.
- RPL30 is acted on by [catalysis, same complex, shared input] SECISBP2.
- RPL30 is acted on by [catalysis] SEC11A, SEC11C, SPCS1, SPCS2, SPCS3.
- RPL30 is functionally linked, without direction, to [same complex, shared input] CASC3, DDOST, EEFSEC, EIF4A3, EIF4G1, EIF5B, ETF1, GSPT1, GSPT2, IMPACT, MAGOH, MAGOHB, NCBP1, NCBP2, PABPC1, PPP2CA, PPP2R1A, PPP2R2A, RBM8A, RNPS1, RPN1, RPN2, SEC61B, SEC61G, SMG1, SMG5, SMG6, SMG7, SMG8, SMG9, SRP14, SRP19, SRP54, SRP68, SRP72, SRP9, SRPRA, SRPRB, SSR1, SSR2, SSR3, SSR4, TRAM1, UPF1, UPF2, UPF3A, UPF3B.
- RPL30 is functionally linked, without direction, to [same complex] EIF2AK4, GCN1.
- RPL30 is functionally linked, without direction, to [shared input] DCP1A, EEF2, EIF1AX, PNRC2.